Down-regulator of invasive growth 1 (DIG1, YPL049C, UniProt Q03063); also called Regulator of STE12 protein 1, Regulator of sterile twelve 1

Organism: Saccharomyces cerevisiae S288C
General function: negative regulation of transcription from RNA polymerase II promoter by pheromones
Specific function: DIG1 and DIG2 are negative regulators of the filamentation and pheromone induced mating program. DIG1 and DIG2 inhibit the transcriptional activity of STE12 by direct protein-protein interaction. DIG1 colocalizes to promoters with STE12 and redistributes with it during induction of filamentation (by butanol) or mating (by pheromone) to program specific genes, but binding of DIG1 to STE12 is reduced by pheromone treatment.

Pathways
Stress-activated signalling pathways: pheromone stress test 1 (PW012843); Stress-activated signalling pathways: starvation test 1 (PW003483)

Gene Ontology
Function: Tec1p-Ste12p-Dig1p complex; negative regulation of transcription from RNA polymerase II promoter by pheromones; transcription factor binding; negative regulation of invasive growth in response to glucose limitation; negative regulation of phenotypic switching; negative regulation of pseudohyphal growth; nucleus; Ste12p-Dig1p-Dig2p complex